Reaction: NADH (MNXM10) + Unknown (MNXM1104963) = (S)-1-O-Benzylglycerol (MNXM1100124) + NAD(+) (MNXM8)
Not balanced or not checked.

The same reaction in each source database:
- SABIO-RK: NAD+ + (S)-1-O-Benzylglycerol = Unknown + NADH + H+

Names: L-iditol 2-dehydrogenase
EC numbers: 1.1.1.14 (L-iditol 2-dehydrogenase)
Source identifiers: SABIO-RK 14911
MetaNetX MNXR172718
